Organism: Burkholderia multivorans (strain ATCC 17616 / 249)

Sub-pathway: lipid IV(A) from (3R)-3-hydroxytetradecanoyl-[acyl-carrier-protein] and UDP-N-acetyl-alpha-D-glucosamine
Step 1 of 6: Acyl-[acyl-carrier-protein]--UDP-N-acetylglucosamine O-acyltransferase, gene lpxA (Bmul_1269), UniProt A9AIM6, EC 2.3.1.129
  a (3R)-hydroxyacyl-[ACP] + UDP-N-acetyl-alpha-D-glucosamine = a UDP-3-O-[(3R)-3-hydroxyacyl]-N-acetyl-alpha-D-glucosamine + holo-[ACP] [RHEA:67812]
  Location: Cytoplasm
  Evidence for the pathway: by sequence model
Step 2 of 6: UDP-3-O-acyl-N-acetylglucosamine deacetylase, gene lpxC (Bmul_2829), UniProt A9AI89, EC 3.5.1.108
  a UDP-3-O-[(3R)-3-hydroxyacyl]-N-acetyl-alpha-D-glucosamine + H2O = a UDP-3-O-[(3R)-3-hydroxyacyl]-alpha-D-glucosamine + acetate [RHEA:67816]
  Cofactors: Zn(2+)
  Function: Catalyzes the hydrolysis of UDP-3-O-myristoyl-N-acetylglucosamine to form UDP-3-O-myristoylglucosamine and acetate, the committed step in lipid A biosynthesis.
  Evidence for the pathway: by sequence model
Step 6 of 6: Tetraacyldisaccharide 4'-kinase, gene lpxK (Bmul_0751), UniProt A9AGK4, EC 2.7.1.130
  a lipid A disaccharide + ATP = a lipid IVA + ADP + H(+) [RHEA:67840]
  Evidence for the pathway: by sequence model

Pathway: lipid IV(A) biosynthesis (glycolipid biosynthesis) in Burkholderia multivorans (strain ATCC 17616 / 249).
